Pathway: hydrogen sulfide biosynthesis
Organism: Escherichia coli O157:H7

Class: Sulfur metabolism

Sub-pathway: sulfite from sulfate
Step 1 of 3: Sulfate adenylyltransferase subunit 2, gene cysD (Z4060), UniProt Q8X7X4, EC 2.7.7.4
  sulfate + ATP + H(+) = adenosine 5'-phosphosulfate + diphosphate [RHEA:18133]
  Evidence for the pathway: by sequence model
Step 1 of 3: Sulfate adenylyltransferase subunit 1, gene cysN (Z4059), UniProt Q8X7X7, EC 2.7.7.4
  sulfate + ATP + H(+) = adenosine 5'-phosphosulfate + diphosphate [RHEA:18133]
  Function: With CysD forms the ATP sulfurylase (ATPS) that catalyzes the adenylation of sulfate producing adenosine 5'-phosphosulfate (APS) and diphosphate, the first enzymatic step in sulfur assimilation pathway. APS synthesis involves the formation of a high-energy phosphoric-sulfuric acid anhydride bond driven by GTP hydrolysis by CysN coupled to ATP hydrolysis by CysD.
  Evidence for the pathway: by sequence model
Step 2 of 3: Adenylyl-sulfate kinase, gene cysC (Z4058), UniProt P0A6J2, EC 2.7.1.25
  adenosine 5'-phosphosulfate + ATP = 3'-phosphoadenylyl sulfate + ADP + H(+) [RHEA:24152]
Step 3 of 3: Phosphoadenosine 5'-phosphosulfate reductase, gene cysH (Z4072), UniProt Q8X7U3, EC 1.8.4.8
  [thioredoxin]-disulfide + sulfite + adenosine 3',5'-bisphosphate + 2 H(+) = [thioredoxin]-dithiol + 3'-phosphoadenylyl sulfate [RHEA:11724]
  Location: Cytoplasm
  Evidence for the pathway: by sequence model

Sub-pathway: hydrogen sulfide from sulfite (NADPH route)
Step 1 of 1: Sulfite reductase [NADPH] hemoprotein beta-component, gene cysI (Z4073), UniProt Q8X7U2, EC 1.8.1.2
  hydrogen sulfide + 3 NADP(+) + 3 H2O = sulfite + 3 NADPH + 4 H(+) [RHEA:13801]
  Cofactors: siroheme, [4Fe-4S] cluster
  Evidence for the pathway: by sequence model
Step 1 of 1: Sulfite reductase [NADPH] flavoprotein alpha-component, gene cysJ (Z4074), UniProt Q8X7U1, EC 1.8.1.2
  hydrogen sulfide + 3 NADP(+) + 3 H2O = sulfite + 3 NADPH + 4 H(+) [RHEA:13801]
  Cofactors: FAD, FMN
  Evidence for the pathway: by sequence model
